Pathway figure: Metabolic pathway of proline and arginine in Saccharomyces cerevisiae
Paper: Enhancement of the proline and nitric oxide synthetic pathway improves fermentation ability under multiple baking-associated stress conditions in industrial baker's yeast. Yu Sasano, et al. Microb Cell Fact. 2012;11:40-40. PMC3359278, F1

Caption: Metabolic pathway of proline and arginine in Saccharomyces cerevisiae. Protein names: Pro1, γ-glutamyl kinase; Pro2, γ-glutamyl phosphate reductase; Pro3, P5C reductase; Put1, proline oxidase; Put2, P5C dehydrogenase; Mpr1; P5C/GSA N-acetyltransferase.
